Desflurane
Mus musculus, Comparative Toxicogenomics Database, MeSH D000077335

Interactions in context:
- Desflurane promotes the reaction [HTT protein mutant form binds to HTT protein mutant form] (PMID 21059370)
